hyaluronic acid (Homo sapiens): relations recorded in Recon X
Pathway Commons derived these pairs by rule from the database's reactions. Any PMIDs belong to those reactions, and may not test the pair.

hyaluronic acid is used to produce D-glucuronate [PMID 3468507, 3924735, 3987656].